A KEGG ortholog group

This ortholog is PadR family transcriptional regulator, circadian period extender.
KEGG ortholog K26743
Symbol: pex
